# [3H]GR 113808
Type: synthetic organic

Targets:
- 5-HT4 receptor [HTR4] (antagonist; pKd 9.7-10.3; human; PMID 9349523, 10646498, 11218067, 10821780)
- 5-HT4 receptor [Htr4] (antagonist; pKd 9.0-9.3; rat; PMID 8813606, 9225293)